Reaction: Mn2+ + UDPglucuronate + beta1,3-Glucuronosyltransferase I <-> Activator-ligand-enzyme complex (SABIO-RK)

Homo sapiens: enzyme, B3GAT3 (O94766). Source: The functional glycosyltransferase signature sequence of the human beta 1,3-glucuronosyltransferase is a XDD motif (PMID 12794088).
  UDPglucuronate + Mn2+ + beta1,3-Glucuronosyltransferase I => Activator-ligand-enzyme complex
  beta1,3-Glucuronosyltransferase I + Mn2+ + UDPglucuronate => Activator-ligand-enzyme complex